# RAFFAELE_EXP.2_90-105MN_WT/T0-TIMEPOINT_UP

Organism: Arabidopsis thaliana
Source: PlantGSEA

Significantly induced-regulated in 90-105mn / Exp.2 upon inoculated wild-type plants compared to the T0 timepoint (Table S1 PubmedID:18326828)

Genes (216):
AT1G02360, AT3G04640, TCH4, PSK2, ADT5, CHI, RING1, AT1G22410, NAC047, AT2G26440, WRKY11, AT2G12290, HLECRK, GPAT4, AT1G51890, PAP17, TPX1, GLP5, AT4G03450, ARGAH2, AT1G76600, JAZ1, MSS3, XTH18, MYBR1,
AT5G26220, HA2, COBL5, AT2G04400, AT5G44390, RDUF1, G6PD6, DIC2, CAD9, AT1G19450, AT3G13950, SPX1, WES1, ZIP11, APR3, ATL6, FRK1, AT1G23850, CRF11, KCS3, KCS1, AT1G06000, SBT3.5, AT3G02840, GPT2,
DHS1, KCR1, AT1G51820, EXO, PS2, AT4G12070, AT2G27660, AT2G42360, ZAT11, CAF1a, SS2, AT1G48860, LACS3, AT1G35180, PK1B, AT4G28400, AT5G24760, NRT2.6, AT3G03990, BAG1, BAP1, AT1G30700, AT1G76360, MYB15, Hsp70-2,
AT4G39670, AT1G55210, SRG3, EXO70H1, AT3G44590, AAC2, AT5G37740, AOC1, WRKY48, HCD1, AT5G52760, AT4G30470, PMT5, AT4G25830, GPX2, FAS4, AT3G57450, AT4G25030, CYP83B1, YLS5, HEMA2, CHX16, PAS2, PSK4, ATSDI1,
PAL1, OPR3, KCS10, TAT3, DLAH, AT1G26380, AT1G57630, CCR2, PBP1, EXL4, PLL4, KCS20, NPC3, PPI1, PAL2, AT1G56060, WRKY17, CRK36, AT3G56880, 4CL5, AT1G78210, JR1, AT3G19030, AT3G51450, UGT73B1,
EXLA1, NADP-ME2, LOX3, ACA2, PHI-1, B120, AT5G12420, NIMIN1, CDPK1, LOX2, SULTR1;2, LTP2, AT1G77840, COBL8, AT5G47330, AT3G22160, GCL1, RDUF2, FAH1, STZ, AT2G41380, STN1, AT2G18690, AT5G17630, GSTU4,
AT1G59910, UCP5, WRKY22, RHL41, AOC3, AT1G07160, GBF6, SULTR4;1, PHT1;4, AT5G52810, CYP81D8, COBL2, AT3G57460, AT5G67340, AT4G36500, AT1G05340, CYP86A2, AT3G01720, GRX480, GID1B, AGP12, LHT7, AT1G13340, CER10, CER2,
AT3G55470, AT2G16900, AT4G08850, AT1G51920, LOX4, CRK13, CER3, BIP3, WRKY46, CLH1, AIR12, OMT1, AT1G68620, AT5G10760, AT3G50900, AT3G55840, DFL2, AT4G20460, ABCB14, CRK7, PHF1, AT5G58150, AT4G35320, LCAT3, MYB4,
AT1G04770, AT4G22470, GAD4, AT4G26910, ERF4, AT5G39670, LTPG1, AT1G25400, MKS1, RABA1f, AT1G28600, AT5G05190, AT5G35735, AT5G55620, ATR2, AT5G10750

Collection: Literature
